Ortholog: interleukin 27 subunit beta
KEGG ortholog K24476
Symbol: EBI3, IL27B

Pathways
* Cytokine-cytokine receptor interaction (map04060)
* Th17 cell differentiation (map04659)

Functional classification
* KEGG Orthology (KO) > Brite Hierarchies > Protein families: signaling and cellular processes > Cytokines and neuropeptides
* Cytokines and neuropeptides > Cytokines > Interleukins

Genes in model organisms
* Homo sapiens (human): EBI3
* Mus musculus (house mouse): Ebi3
* Rattus norvegicus (rat): Ebi3
* Danio rerio (zebrafish): ebi3

Cross-references
* GO: 0045523

References
* Devergne O et al. A novel interleukin-12 p40-related protein induced by latent Epstein-Barr virus infection in B lymphocytes. J Virol 70:1143-53 (1996) PMID:8551575
